An enzyme

## Reaction
- (1) a (7Z,10Z,13Z,16Z,19Z)-docosa-7,10,13,16,19-pentaenoyl-[glycerolipid] + 2 ferrocytochrome b5 + O2 + 2 H+ = a (4Z,7Z,10Z,13Z,16Z,19Z)-docosa-4,7,10,13,16,19-hexaenoyl-[glycerolipid] + 2 ferricytochrome b5 + 2 H2O
- (2) a (7Z,10Z,13Z,16Z)-docosa-7,10,13,16-tetraenoyl-[glycerolipid] + 2 ferrocytochrome b5 + O2 + 2 H+ = a (4Z,7Z,10Z,13Z,16Z)-docosa-4,7,10,13,16-pentaenoyl-[glycerolipid] + 2 ferricytochrome b5 + 2 H2O

## Substrates
- (7Z,10Z,13Z,16Z,19Z)-docosa-7,10,13,16,19-pentaenoyl-[glycerolipid]; ferrocytochrome b5; O2; H+; (7Z,10Z,13Z,16Z)-docosa-7,10,13,16-tetraenoyl-[glycerolipid]

## Products
- (4Z,7Z,10Z,13Z,16Z,19Z)-docosa-4,7,10,13,16,19-hexaenoyl-[glycerolipid]; ferricytochrome b5; H2O; (4Z,7Z,10Z,13Z,16Z)-docosa-4,7,10,13,16-pentaenoyl-[glycerolipid]

Name of this enzyme: acyl-lipid (7-3)-desaturase
EC 1.14.19.31
Class: Oxidoreductases > Acting on paired donors, with incorporation or reduction of molecular oxygen > With oxidation of a pair of donors resulting in the reduction of O2 to two molecules of water
Systematic name: Delta7 acyl-lipid,ferrocytochrome b5:oxygen oxidoreductase (4,5 cis-dehydrogenating)
Also called: D4Des (gene name); des1 (gene name); CrDelta4FAD (gene name); acyl-lipid 4-desaturase

## Comment
- The enzymes from several algae introduce a cis double bond at the 4-position in 22-carbon polyunsaturated fatty acids that contain a Delta7 double bond. The enzyme from the fresh water alga Chlamydomonas reinhardtii acts on the 16 carbon fatty acid (7Z,10Z,13Z)-hexadeca-7,10,13-trienoate [5]. The enzyme contains an N-terminal cytochrome b5 domain that acts as the direct electron donor to the active site of the desaturase, and does not require an external cytochrome.

## Orthologs
- acyl-lipid (7-3)-desaturase (Delta-4 desaturase) (DES4, des1, K12418)

## History
- EC 1.14.19.31 created 2015

## References
- Qiu X et al. Identification of a Delta 4 fatty acid desaturase from Thraustochytrium sp. involved in the biosynthesis of docosahexanoic acid by heterologous expression in Saccharomyces cerevisiae and Brassica juncea. J Biol Chem 276:31561-6 (2001) PMID:11397798
- Tonon T et al. Identification of a very long chain polyunsaturated fatty acid Delta4-desaturase  from the microalga Pavlova lutheri. FEBS Lett 553:440-4 (2003) PMID:14572666
- Meyer A et al. Biosynthesis of docosahexaenoic acid in Euglena gracilis: biochemical and molecular evidence for the involvement of a Delta4-fatty acyl group desaturase. Biochemistry 42:9779-88 (2003) PMID:12911321
- Zhou XR et al. Isolation and characterization of genes from the marine microalga Pavlova salina encoding three front-end desaturases involved in docosahexaenoic acid biosynthesis. Phytochemistry 68:785-96 (2007) PMID:17291553
- Zauner S et al. A cytochrome b5-containing plastid-located fatty acid desaturase from Chlamydomonas reinhardtii. Eukaryot Cell 11:856-63 (2012) PMID:22562471
